MNXR197856: (-)-borneol:NAD+ oxidoreductase

Reaction: NADH (MNXM10) + (1S,4S)-camphor (MNXM1108054) + H(+) (MNXM1) = (1S,2R,4S)-borneol (MNXM1371484) + NAD(+) (MNXM8)
Mass and charge balanced.
Compounds:
- NADH (MNXM10; chebi:57945), C21H27N7O14P2, charge -2, SMILES NC(=O)C1=CN([C@@H]2O[C@H](COP(=O)([O-])OP(=O)([O-])OC[C@H]3O[C@@H](N4C=NC5=C4N=CN=C5N)[C@H](O)[C@@H]3O)[C@@H](O)[C@H]2O)C=CC1
- (1S,4S)-camphor (MNXM1108054; chebi:15397), C10H16O, charge 0, SMILES CC1(C)[C@H]2CC[C@]1(C)C(=O)C2
- H(+) (MNXM1; mnx:PROTON), H, charge 1, SMILES [H+]
- (1S,2R,4S)-borneol (MNXM1371484; chebi:15394), C10H18O, charge 0, SMILES CC1(C)[C@H]2CC[C@]1(C)[C@H](O)C2
- NAD(+) (MNXM8; chebi:57540), C21H26N7O14P2, charge -1, SMILES NC(=O)C1=CC=C[N+]([C@@H]2O[C@H](COP(=O)([O-])OP(=O)([O-])OC[C@H]3O[C@@H](N4C=NC5=C4N=CN=C5N)[C@H](O)[C@@H]3O)[C@@H](O)[C@H]2O)=C1
EC numbers: 1.1.1.227 ((-)-borneol dehydrogenase)

The same reaction in each source database:
- KEGG R02945 ((-)-borneol:NAD+ oxidoreductase): (-)-Borneol + NAD+ <=> (-)-Camphor + NADH + H+
- Rhea 22128: (1S,2R,4S)-borneol + NAD(+) = (1S,4S)-camphor + NADH + H(+)
